allicin
Homo sapiens, Comparative Toxicogenomics Database, MeSH C006452

Allicin results in increased phosphorylation of protein:
- MAPK1, MAPK3 (PMID 25729217)

Interactions in context:
- allicin inhibits the reaction [Arsenic Trioxide results in increased expression of BAX protein] (PMID 27561292)
- allicin inhibits the reaction [Arsenic Trioxide results in decreased expression of BCL2L1 protein] (PMID 27561292)
- allicin inhibits the reaction [Arsenic Trioxide results in decreased expression of HMOX1 protein] (PMID 27561292)
- allicin inhibits the reaction [TNF protein results in increased expression of ICAM1 protein] (PMID 12723939)
- allicin inhibits the reaction [IL1B protein affects the localization of RELA protein] (PMID 25729217)
- IL1B protein promotes the reaction [allicin results in increased phosphorylation of MAPK1 protein] (PMID 25729217)
- IL1B protein promotes the reaction [allicin results in increased phosphorylation of MAPK3 protein] (PMID 25729217)
- allicin inhibits the reaction [Arsenic Trioxide results in decreased expression of KLF9 protein] (PMID 27561292)
- allicin inhibits the reaction [Arsenic Trioxide results in decreased expression of NFE2L2 protein] (PMID 27561292)
- allicin inhibits the reaction [Arsenic Trioxide results in decreased expression of NQO1 protein] (PMID 27561292)
- allicin inhibits the reaction [Arsenic Trioxide results in increased expression of RELA protein] (PMID 27561292)
- allicin inhibits the reaction [TNF protein results in increased abundance of Hydrogen Peroxide] (PMID 12723939)
- allicin inhibits the reaction [TNF protein results in increased abundance of Nitric Oxide] (PMID 12723939)
- TRPV1 protein affects the susceptibility to allicin (PMID 17110039)
- TRPV1 protein mutant form results in increased susceptibility to allicin (PMID 17110039)

Effects on cell and tissue processes:
- allicin results in decreased cell population proliferation, in Caco-2 Cells (PMID 25729217)
- allicin inhibits the reaction [Arsenic Trioxide results in increased lipid oxidation], in Liver (PMID 27561292)
- allicin inhibits the reaction [[Arsenic Trioxide results in increased lipid oxidation] which results in increased abundance of Malondialdehyde], in Liver (PMID 27561292)
- allicin inhibits the reaction [Arsenic Trioxide results in decreased positive regulation of glutathione peroxidase activity], in Liver (PMID 27561292)
- allicin inhibits the reaction [Arsenic Trioxide results in decreased positive regulation of superoxide dismutase activity], in Liver (PMID 27561292)
- allicin inhibits the reaction [Arsenic Trioxide affects response to arsenic-containing substance], in Liver (PMID 27561292)
- allicin inhibits the reaction [[Arsenic Trioxide affects response to arsenic-containing substance] which results in increased abundance of Arsenic], in Liver (PMID 27561292)
- allicin inhibits the reaction [[Arsenic Trioxide affects response to arsenic-containing substance] which results in increased abundance of Arsenic], in Blood (PMID 27561292)
